Abcc6
Organism: Mus musculus
Protein name: ATP-binding cassette sub-family C member 6

Ligands in cell-cell communication lists:
1. Dscam (Cell adhesion molecule DSCAM): listed by Cain 2020
2. F2 (Prothrombin): listed by Yuzwa 2016
3. Ntn1 (Netrin-1): listed by Cain 2020
4. Ntn4 (Netrin-4): listed by Cain 2020
5. Slit2 (Slit homolog 2 protein): listed by Cain 2020